Virtual Cell model, repository spatialnimbios/testcases: Rev3Dto2D_kon84

cloned from 'Fig9a' owned by user osmanjhuedu
cloned from 'CSHL 2012 Exercise 7' owned by user ion
cloned from 'CSH_2010_circadian_clock_ODEonly' owned by user les
cloned from 'CSH_2010_circadian_clock' owned by user boris
Minimal model of circadian clock, Vilar et al., PNAS (2002)

Compartments: cell; EC; PM

Species
- B_PM [PM]: initial 29258
- A [cell]: initial 602
- C [PM]: initial 0

Reactions
1. r0: B_PM [PM] + A [cell] <=> C [PM]
   rate = (((Kf * B_PM) * A) - (Kr * C))
   with Kf = 84.4 s-1.uM-1, Kr = 70.085 s-1
   in PM

Parameters
common_delta_A = 1 s-1